TFAP2A-AS1 (Homo sapiens): relations recorded in Comparative Toxicogenomics Database
This database curates links between chemicals and genes. Its gene-to-gene pairs are inferred by rule, often only because both genes are linked to the same chemical, so the cited papers may not show a direct effect.

TFAP2A-AS1 has its expression controlled by NOG [PMID 27188386].
TFAP2A-AS1 is affected by Lactic Acid [PMID 30851411]; bisphenol A [PMID 29275510]; butanal [PMID 26079696]; cisplatin [PMID 27392435]; dorsomorphin [PMID 27188386]; sodium dodecyl sulfate [PMID 31734321]; vorinostat [PMID 26272509, 27188386].